BECN1-PIK3C3 (Beclin1-PI(3)KC3 lipid kinase complex)
Signalling relations curated in SPIKE. Organism: Homo sapiens.
signalling checkpoint for autophagy

- Complex with members: PIK3C3, BECN1
- Upstream: BCL2 inhibits (-) BECN1-PIK3C3 by physical interaction, acting on BECN1 [Pattingre 2005, PMID 16179260]